Reaction: L-glutamine [side 1] + ATP [side 2] = L-glutamine [side 2] + ADP [side 2]
Not balanced or not checked. Transport between compartments.
Compounds:
- L-glutamine (MNXM37; chebi:58359), C5H10N2O3, charge 0, SMILES NC(=O)CC[C@H]([NH3+])C(=O)[O-]
- ATP (MNXM3; chebi:30616), C10H12N5O13P3, charge -4, SMILES NC1=NC=NC2=C1N=CN2[C@@H]1O[C@H](COP(=O)([O-])OP(=O)([O-])OP(=O)([O-])[O-])[C@@H](O)[C@H]1O
- ADP (MNXM40333; chebi:456216), C10H12N5O10P2, charge -3, SMILES NC1=NC=NC2=C1N=CN2[C@@H]1O[C@H](COP(=O)([O-])OP(=O)([O-])[O-])[C@@H](O)[C@H]1O

The same reaction in each source database:
- ModelSEED: ATP [inside] + Glutamine [outside] = ADP [inside] + Glutamine [inside]

Names: JM_Cre_634; JM_Cre_636

Source identifiers: ModelSEED rxn34115, ModelSEED rxn34117
MetaNetX MNXR180567
